Pathway: glycogen biosynthesis
Organism: Vibrio cholerae serotype O1 (strain ATCC 39315 / El Tor Inaba N16961)

Class: Glycan biosynthesis

Member: Glycogen synthase, gene glgA (VC_1726), UniProt Q9KRB6, EC 2.4.1.21
  [(1->4)-alpha-D-glucosyl](n) + ADP-alpha-D-glucose = [(1->4)-alpha-D-glucosyl](n+1) + ADP + H(+) [RHEA:18189]
  Function: Synthesizes alpha-1,4-glucan chains using ADP-glucose.
  Evidence for the pathway: by sequence model
Member: 1,4-alpha-glucan branching enzyme GlgB, gene glgB (VC_A0015/VC_A0016), UniProt Q9KNE8, EC 2.4.1.18
  Transfers a segment of a (1->4)-alpha-D-glucan chain to a primary hydroxy group in a similar glucan chain.
  Function: Catalyzes the formation of the alpha-1,6-glucosidic linkages in glycogen by scission of a 1,4-alpha-linked oligosaccharide from growing alpha-1,4-glucan chains and the subsequent attachment of the oligosaccharide to the alpha-1,6 position.
  Evidence for the pathway: by sequence model
Member: Glucose-1-phosphate adenylyltransferase 1, gene glgC1 (VC_1727), UniProt Q9KRB5, EC 2.7.7.27
  alpha-D-glucose 1-phosphate + ATP + H(+) = ADP-alpha-D-glucose + diphosphate [RHEA:12120]
  Function: Involved in the biosynthesis of ADP-glucose, a building block required for the elongation reactions to produce glycogen. Catalyzes the reaction between ATP and alpha-D-glucose 1-phosphate (G1P) to produce pyrophosphate and ADP-Glc.
  Evidence for the pathway: by sequence model
Member: Glucose-1-phosphate adenylyltransferase 2, gene glgC2 (VC_A0699), UniProt Q9KLP4, EC 2.7.7.27
  alpha-D-glucose 1-phosphate + ATP + H(+) = ADP-alpha-D-glucose + diphosphate [RHEA:12120]
  Evidence for the pathway: by sequence model
